Olfr981 (MGI:MGI:3030815)
GO-CAM causal activity model. Organism: Mus musculus.

Annotated activities:
- Or10g6 acts causally upstream of or within sensory perception of smell [PMID 14611657]
- Or10g6 acts causally upstream of or within G protein-coupled receptor signaling pathway [PMID 14611657]
- Or10g6 has olfactory receptor activity [PMID 14611657]
Other statements:
- Or10g6 (located in membrane) [PMID 14611657]